Automatic matches of the figure's words to Homo sapiens gene names (unchecked): GSK3B, MAPT, GSK3A

Caption: Examples of dual pathways linking elevations of Aβ peptide and tau hyperphosphorylation through common upstream molecular defects implicated in late-onset Alzheimer’s disease.
Paper: Linking Aβ and Tau in Late-Onset Alzheimer’s Disease: A Dual Pathway Hypothesis. Scott A. Small, et al. Neuron. ;60(4):534-542. PMC2692134, F3
Pathway figure: Linking AB and Tau in Late-Onset Alzheimer’s Disease: A Dual Pathway Hypothesis
